EC 7.4.2.1: ABC-type polar-amino-acid transporter (BRENDA) (part 1 of 2)

Hobson, A.C.; Weatherwax, R.; Ferru-Luzzi Ames, G. ATP-binding sites in the membrane components of histidine permease, a periplasmic transport system (1984), Proc. Natl. Acad. Sci. USA, 81, 7333-7337.
Organisms: Salmonella enterica subsp. enterica serovar Typhimurium
Substrates and products: ATP + H2O + His/out -> ADP + phosphate + His/in
Subunits: the P protein has a nucleotide-binding site, the M protein also might contain such a site

Liu, C.E.; Liu, P.Q.; Ames, G.F. Characterization of the adenosine triphosphatase activity of the periplasmic histidine permease, a traffic ATPase (ABC transporter) (1997), J. Biol. Chem., 272, 21883-21891.
Organisms: Salmonella enterica subsp. enterica serovar Typhimurium
Substrates and products: ATP + H2O + His/out -> ADP + phosphate + His/in
Inhibitors (-): 5'-adenylyl-beta,gamma-imidotriphosphate (inhibits ATPase activity); adenosine 5'(beta,gamma-imino)triphosphate (inhibits ATPase activity); adenosine 5'-O-(3-thio)triphosphate (inhibits ATPase activity); ADP (inhibits ATPase activity); orthovanadate (inhibits ATPase activity)
Localisation: periplasm
Subunits: histidine permease is composed of a membrane bound complex HisQMP2 containing four subunits and of a soluble receptor, the histidine-binding protein HisJ

Boncompagni, E.; Dupont, L.; Mignot, T.; Osteraes, M.; Lambert, A.; Poggi, M.C.; Le Rudulier, D. Characterization of a Sinorhizobium meliloti ATP-binding cassette histidine transporter also involved in betaine and proline uptake (2000), J. Bacteriol., 182, 3717-3725.
Organisms: Sinorhizobium meliloti
Natural substrates and products: ATP + H2O + His/out -> ADP + phosphate + His/in (the histidine transport system Hut is also involved in proline and betaine uptake)
Substrates and products: ATP + H2O + betaine/out -> ADP + phosphate + betaine/in; ATP + H2O + betaine/out -> ADP + phosphate + betaine/in (the histidine transport system Hut is also involved in proline and betaine uptake); ATP + H2O + His/out -> ADP + phosphate + His/in; ATP + H2O + Pro/out -> ADP + phosphate + Pro/in; ATP + H2O + Pro/out -> ADP + phosphate + Pro/in (the histidine transport system Hut is also involved in proline and betaine uptake)
Inhibitors (-): betaine (competitive inhibitor of His uptake); Pro (competitive inhibitor of His uptake)
Localisation: cytoplasm (cytoplasmic ATPase HutV); periplasm (periplasmic binding protein HutX)
Cloning: the Hut transport system is encoded by three genes, hutXWV

Liu, P.Q.; Ferro-Luzzi Ames, G. In vitro disassembly and reassembly by an ABC transporter, the histidine permease (1998), Proc. Natl. Acad. Sci. USA, 95, 3495-3500.
Organisms: Salmonella enterica subsp. enterica serovar Typhimurium
Substrates and products: ATP + H2O + His/out -> ADP + phosphate + His/in
Localisation: membrane (the membrane-bound complex of the periplasmic histidine permease is composed of two integral membrane proteins, HisQ and HisM, and two copies of the ATP-binding subunit HisP); periplasm (the membrane-bound complex of the periplasmic histidine permease is composed of two integral membrane proteins, HisQ and HisM, and two copies of the ATP-binding subunit HisP)
Subunits: the membrane-bound complex of the periplasmic histidine permease is composed of two integral membrane proteins, HisQ and HisM, and two copies of the ATP-binding subunit HisP. HisP is absolutely required for ATP hydrolysis, HisQM regulates the ATPase activity of HisP

Liu, P.Q.; Liu, C.E.; Ferro-Luzzi Ames, G. Modulation of ATPase activity by physical disengagement of the ATP-binding domains of an ABC transporter, the histidine permease (1999), J. Biol. Chem., 274, 18310-18318.
Organisms: Salmonella enterica subsp. enterica serovar Typhimurium
Protein: wild-type and mutant enzymes
Substrates and products: ATP + H2O + His/out -> ADP + phosphate + His/in
KM: 0.9 mM for ATP (mutant P172T of the ATP-binding subunit HisP); 1.2 mM for ATP (mutant T205A of the ATP-binding subunit HisP)
Localisation: membrane (bound to)
Variants: D61N (mutation in the ATP-binding subunit HisP*, defective in ATP hydrolysis); E191K (mutation in the ATP-binding subunit HisP*, greater ease of HisP release from HisQM than in wild-type enzyme. Increased intrinsic ATPase activity without HisJ); E202K (mutation in the ATP-binding subunit HisP*, greater ease of HisP release from HisQM than in wild-type enzyme. Increased intrinsic ATPase activity without HisJ); H211R (mutation in the ATP-binding subunit HisP*, defective in ATP hydrolysis); K45P (mutation in the ATP-binding subunit HisP*, defective in ATP hydrolysis); mutations in the ATP-binding subunit that allow ligand translocation and ATP hydrolysis in the absence of the binding protein; P172T (mutation in the ATP-binding subunit HisP*, greater ease of HisP release from HisQM than in wild-type enzyme); P172T (increased intrinsic ATPase activity without HisJ); T205A (mutation in the ATP-binding subunit HisP*, greater ease of HisP release from HisQM than in wild-type enzyme); T205M (mutation in the ATP-binding subunit HisP*, greater ease of HisP release from HisQM than in wild-type enzyme); T205M (increased intrinsic ATPase activity without HisJ)

Liu, C.E.; Liu, P.Q.; Wolf, A.; Lin, E.; Ferro-Luzzi Ames, G. Both lobes of the soluble receptor of the periplasmic histidine permease, an ABC transporter (traffic ATPase), interact with the membrane-bound complex (1999), J. Biol. Chem., 274, 739-747.
Organisms: Salmonella enterica subsp. enterica serovar Typhimurium
Substrates and products: ATP + H2O + His/out -> ADP + phosphate + His/in
Activators (+): histidine-binding protein (the histidine-binding protein HisJ, interacts with the membrane-bound complex HisQMP2 and stimulates its ATPase activity, which results in histidine translocation. HisJ provides some additional essential function in translocation that is independent of the stimulation of ATP hydrolysis. HisJ has different optimal conformations for signaling and for translocation)
Variants: D149A (mutation in histidine binding subunit HisJ, mutant protein is capable of interacting with HisQMP2 although at a much reduced level); D149N (mutation in histidine binding subunit HisJ, mutant protein is capable of interacting with HisQMP2 although at a much reduced level); P172T; R154D (mutation in histidine binding subunit HisJ, binds His as well as the wild type, defective in transport); R154S (mutation in histidine binding subunit HisJ, binds His as well as the wild type, defective in transport); T205M (increased intrinsic ATPase activity without HisJ)
Subunits: the histidine-binding protein HisJ, interacts with the membrane-bound complex HisQMP2 and stimulates its ATPase activity, which results in histidine translocation. HisJ provides some additional essential function in translocation that is independent of the stimulation of ATP hydrolysis. HisJ has different optimal conformations for signaling and for translocation
Purification: HisQMP2

Nikaido, K.; Liu, P.Q.; Ferro-Luzzi Ames, G. Purification and characterization of HisP, the ATP-binding subunit of a traffic ATPase (ABC transporter), the histidine permease of Salmonella typhimurium (1997), J. Biol. Chem., 272, 27745-27752.
Organisms: Salmonella enterica subsp. enterica serovar Typhimurium
Substrates and products: ATP + H2O + His/out -> ADP + phosphate + His/in; CTP + H2O + His/out -> CDP + phosphate + His/in (dimeric HisP protein with a carboxy-terminal extension of 8 amino acids, 50% of the ATPase activity with ATP); GTP + H2O + His/out -> GDP + phosphate + His/in (dimeric HisP protein with a carboxy-terminal extension of 8 amino acids, 53% of the ATPase activity with ATP); UTP + H2O + His/out -> UDP + phosphate + His/in (dimeric HisP protein with a carboxy-terminal extension of 8 amino acids, 37% of the ATPase activity with ATP)
Metals and ions: Ca2+ (poor stimulatory activity on ATP-binding subunit HisP with a carboxy-terminal extension of 8 amino acids); Co2+ (dimeric ATP-binding subunit HisP with a carboxy-terminal extension of 8 amino acids - Leu-Glu-His-His-His-His-His-His - under optimal conditions hydrolyzes ATP at a rate comparable to that of the intact complex HisQMP2, requires a cation for activity, Co2+ is the best stimulator at 1 mM); Mg2+ (dimeric ATP-binding subunit HisP with a carboxy-terminal extension of 8 amino acids - Leu-Glu-His-His-His-His-His-His - under optimal conditions hydrolyzes ATP at a rate comparable to that of the intact complex HisQMP2, requires a cation for activity, Co2+ and Mn2+ are more effective than Mg2+); Mn2+ (dimeric ATP-binding subunit HisP with a carboxy-terminal extension of 8 amino acids - Leu-Glu-His-His-His-His-His-His - under optimal conditions hydrolyzes ATP at a rate comparable to that of the intact complex HisQMP2, requires a cation for activity, Mn2+ is the best stimulator at concentrations above 1.5 mM)
Inhibitors (-): 2'-O-(trinitrophenyl)adenosine 5'-triphosphate (ATP-binding subunit HisP with a carboxy-terminal extension of 8 amino acids); 3'-O-(trinitrophenyl)adenosine 5'-triphosphate (ATP-binding subunit HisP with a carboxy-terminal extension of 8 amino acids); adenosine 5'-O-(3-thio)triphosphate (ATP-binding subunit HisP with a carboxy-terminal extension of 8 amino acids); adenylyl (beta,gamma-methylene)-diphosphate (ATP-binding subunit HisP with a carboxy-terminal extension of 8 amino acids); adenylyl (beta,gamma-methylene)-diphosphonate (ATP-binding subunit HisP with a carboxy-terminal extension of 8 amino acids); ADP (dimeric HisP protein with a carboxy-terminal extension of 8 amino acids); cardiolipin (ATP-binding subunit HisP with a carboxy-terminal extension of 8 amino acids); lysophosphatidic acid (ATP-binding subunit HisP with a carboxy-terminal extension of 8 amino acids); NEM (ATP-binding subunit HisP with a carboxy-terminal extension of 8 amino acids); phosphatidic acid (ATP-binding subunit HisP with a carboxy-terminal extension of 8 amino acids); phosphatidylglycerol (ATP-binding subunit HisP with a carboxy-terminal extension of 8 amino acids); phosphatidylserine (ATP-binding subunit HisP with a carboxy-terminal extension of 8 amino acids); vanadate (in contrast to the intact enzyme complex HisQMP2 the ATP-binding subunit HisP with a carboxy-terminal extension of 8 amino acids - Leu-Glu-His-His-His-His-His-His is not inhibited)
Specific activity: ATP-binding subunit HisP with a carboxy-terminal extension of 8 amino acids
pH optimum: 7 (dimeric HisP protein with a carboxy-terminal extension of 8 amino acids - Leu-Glu-His-His-His-His-His-His - under optimal conditions hydrolyzes ATP to a rate comparable to that by the intact complex HisQMP2)
pH range: 6.3-8 (pH 6.3: about 30% of maximal activity, pH 8.0: about 50% of maximal activity, dimeric HisP protein with a carboxy-terminal extension of 8 amino acids, Leu-Glu-His-His-His-His-His-His)
Stability: ATP-binding subunit HisP with a carboxy-terminal extension of 8 amino acids is stable to freezing and thawing; preparation diluted to 0.7 mg/ml protein and 4% glycerol is stable at 0°C for at least 1 h
Storage: 5-10 mg/ml in storage buffer and in liquid nitrogen, ATP-binding subunit HisP with a carboxy-terminal extension of 8 amino acids is stable for at least several months
Purification: ATP-binding subunit HisP with a carboxy-terminal extension of 8 amino acids, addition of a 6-histidine extension allows rapid and effective metal affinity purification; nucleotide-binding subunit HisP

Liu, C.E.; Ferro-Luzzi Ames, G. Characterization of transport through the periplasmic histidine permease using proteoliposomes reconstituted by dialysis (1997), J. Biol. Chem., 272, 859-866.
Organisms: Escherichia coli, Salmonella enterica subsp. enterica serovar Typhimurium
Substrates and products: ATP + H2O + His/out -> ADP + phosphate + His/in [Salmonella enterica subsp. enterica serovar Typhimurium, Escherichia coli]
Metals and ions: Mg2+ (required for both transport and ATPase activity) [Salmonella enterica subsp. enterica serovar Typhimurium]
Activators (+): histidine-binding protein (required) [Salmonella enterica subsp. enterica serovar Typhimurium, Escherichia coli]; histidine-binding protein (Km: 0.008 mM) [Salmonella enterica subsp. enterica serovar Typhimurium]
Inhibitors (-): ADP [Salmonella enterica subsp. enterica serovar Typhimurium]
KM: 8 mM for ATP [Salmonella enterica subsp. enterica serovar Typhimurium]
Localisation: membrane (bound to) [Salmonella enterica subsp. enterica serovar Typhimurium, Escherichia coli]
Subunits: the membrane-bound enzyme complex contains four subunits and a soluble receptor [Salmonella enterica subsp. enterica serovar Typhimurium, Escherichia coli]
pH optimum: 7.5 [Salmonella enterica subsp. enterica serovar Typhimurium]
pH range: 6-9.5 (about 30% of maximal activity at pH 6.0 and at pH 9.5) [Salmonella enterica subsp. enterica serovar Typhimurium]
Temperature optimum: 46 °C [Salmonella enterica subsp. enterica serovar Typhimurium]
Temperature range: 30-55 °C (30°C: about 40% of maximal activity, 55°C: about 80% of maximal activity) [Salmonella enterica subsp. enterica serovar Typhimurium]

Petronilli, V.; Ferro-Luzzi Ames, G. Binding protein-independent histidine permease mutants (1991), J. Biol. Chem., 266, 16293-16296.
Organisms: Salmonella enterica subsp. enterica serovar Typhimurium
Protein: strain LT-2
Substrates and products: ATP + H2O + His/out -> ADP + phosphate + His/in
Inhibitors (-): ADP
Localisation: periplasm
Variants: binding protein-independent mutants

Kreimer, D.I.; Malak, H.; Lakowicz, J.R.; Trakhanov, S.; Villar, E.; Shnyrov, V.L. Thermodynamics and dynamics of histidine-binding protein, the water-soluble receptor of histidine permease (2000), Eur. J. Biochem., 267, 4242-4252.
Organisms: Salmonella enterica subsp. enterica serovar Typhimurium
Substrates and products: ATP + H2O + His/out -> ADP + phosphate + His/in; ATP + H2O + L-Arg/out -> ADP + phosphate + L-Arg/in (the histidine-binding protein HisJ binds L-His and L-Arg tightly and L-Lys and L-Orn less tightly); ATP + H2O + L-Lys/out -> ADP + phosphate + L-Lys/in (the histidine-binding protein HisJ binds L-His and L-Arg tightly and L-Lys and L-Orn less tightly); ATP + H2O + L-Orn/out -> ADP + phosphate + L-Orn/in (the histidine-binding protein HisJ binds L-His and L-Arg tightly and L-Lys and L-Orn less tightly)
Localisation: membrane (bound to)
Purification: histidine-binding protein HisJ

Walshaw, D.L.; Lowthorpe, S.; East, A.; Poole, P.S. Distribution of a sub-class of bacterial ABC polar amino acid transporter and identification of an N-terminal region involved in solute specificity (1997), FEBS Lett., 414, 397-401.
Organisms: Citrobacter freundii, Escherichia coli, Pectobacterium carotovorum, Pseudomonas fluorescens, Rhizobium leguminosarum, Rhodobacter capsulatus, Sinorhizobium meliloti
Substrates and products: broad specificity for polar amino acids [Sinorhizobium meliloti, Escherichia coli, Pseudomonas fluorescens, Rhodobacter capsulatus, Pectobacterium carotovorum, Citrobacter freundii, Rhizobium leguminosarum]

Hung, L.W.; Wang, I.X.; Nikaido, K.; Liu, P.Q.; Ferro-Luzzi, G.; Kim, S.H. Crystal structure of the ATP-binding subunit of an ABC transporter (1998), Nature, 396, 703-707.
Organisms: Salmonella enterica subsp. enterica serovar Typhimurium
Crystal structure: crystal structure at 1.5 A resolution

Hosie, A.H.F.; Allaway, D.; Galloway, C.S.; Dunsby, H.A.; Poole, P.S. Rhizobium leguminosarum has a second general amino acid permease with unusually broad substrate specificity and high similarity to branched-chain amino acid transporters (Bra/LIV) of the ABC family (2002), J. Bacteriol., 184, 4071-4080.
Organisms: Rhizobium leguminosarum
Substrates and products: ATP + H2O + alpha-aminoisobutyric acid/out -> ADP + phosphate + alpha-aminoisobutyric acid/in; ATP + H2O + L-alanine/out -> ADP + phosphate + L-alanine/in; ATP + H2O + L-glutamate/out -> ADP + phosphate + L-glutamate/in; ATP + H2O + L-histidine/out -> ADP + phosphate + L-histidine/in; ATP + H2O + L-leucine/out -> ADP + phosphate + L-leucine/in
KM: 0.0002 mM for L-glutamate; 0.0002 mM for L-histidine; 0.000509 mM for L-alanine; 0.000515 mM for L-leucine; 0.000807 mM for alpha-aminoisobutyric acid
Names used: AAP; amino acid permease; histidine permease

Zhao, Q.; Chang, X-b. Mutation of the aromatic amino acid interacting with adenine moiety of ATP to a polar residue alters the properties of multidrug resistance protein MRP1 (2004), J. Biol. Chem., 279, 48505-48512.
Organisms: Homo sapiens
Natural substrates and products: ATP + H2O + histidine/out -> ADP + phosphate + histidine/in
KM: 0.046 mM for ATP (30°C, pH 7.5, W653Y); 0.047 mM for ATP (30°C, pH 7.5, Y1302W); 0.065 mM for ATP (30°C, pH 7.5, W653Y/Y1302W); 0.069 mM for ATP (30°C, pH 7.5, wild-type MRP1); 0.29 mM for ATP (30°C, pH 7.5, W653C/Y1302W); 0.311 mM for ATP (30°C, pH 7.5, W653C); 0.34 mM for ATP (30°C, pH 7.5, Y1302C); 0.395 mM for ATP (30°C, pH 7.5, W653Y/Y1302C); 1.573 mM for ATP (30°C, pH 7.5, W653C/Y1302C)
Variants: W653C (decreased ATP-dependent LTC4 transport); W653Y (higher transport activity than wild-type enzyme); Y1302C (decreased ATP-dependent LTC4 transport); Y1302W (no effect of ATP binding and hydrolysis)
Cloning: expression in Spodoptera frugiperda 21
Names used: histidine permease

Trip, H.; Evers, M.E.; Kiel, J.A.; Driessen, A.J. Uptake of the b-lactam precursor a-aminoadipic acid in Penicillium chrysogenum is mediated by the acidic and the general amino acid permease (2004), Appl. Environ. Microbiol., 70, 4775-4783.
Organisms: Penicillium chrysogenum, Penicillium chrysogenum Wisconsin 54-1255
Substrates and products: ATP + H2O + alpha-aminoadipic acid-[polar amino acid-binding protein][side 1] -> ADP + phosphate + alpha-aminoadipic acid[side 2] + [polar amino acid-binding protein][side 1] [Penicillium chrysogenum, Penicillium chrysogenum Wisconsin 54-1255]; contributes to the alpha-aminoadipic acid flux [Penicillium chrysogenum, Penicillium chrysogenum Wisconsin 54-1255]
Inhibitors (-): leucine (inhibits alpha-aminoadipic acid transport via PcGap1) [Penicillium chrysogenum]
KM: 0.23 mM for alpha-aminoadipic acid-[polar amino acid-binding protein][side 1] [Penicillium chrysogenum]
Cloning: expression in Saccharomyces cerevisiae mutant M4276 [Penicillium chrysogenum]
Names used: general amino acid permease [Penicillium chrysogenum]; PcGap1 [Penicillium chrysogenum]

Trip, H.; Evers, M.E.; Driessen, A.J. PcMtr, an aromatic and neutral aliphatic amino acid permease of Penicillium chrysogenum (2004), Biochim. Biophys. Acta, 1667, 167-173.
Organisms: Penicillium chrysogenum, Penicillium chrysogenum Wisconsin 54-1255
Application: the aromatic and neutral aliphatic amino acid permease PcMtr is unrelated to the amino acid permease family, which includes most amino acid permeases in fungi [Penicillium chrysogenum]

Campbell, J.D.; Deol, S.S.; Ashcroft, F.M.; Kerr, I.D.; Sansom, M.S. Nucleotide-dependent conformational changes in HisP: Molecular dynamics simulations of an ABC transporter nucleotide-binding domain (2004), Biophys. J., 87, 3703-3715.
Organisms: Salmonella enterica subsp. enterica serovar Typhimurium
Metals and ions: Mg2+ (conformational changes within HisP are sensitive to the presence/absence of Mg ions bound to the ATP)
Application: conformational changes within HisP that are dependent on the presence of ATP in the binding pocket of the protein, changes are predominantely confined to the alpha-helical subdomain, considerable conformational flexibility in a conserved glutamine-containing loop
Names used: HisP

den Hengst, C.D.; Groeneveld, M.; Kuipers, O.P.; Kok, J. Identification and functional characterization of the Lactococcus lactis CodY-regulated branched-chain amino acid permease BcaP (CtrA) (2006), J. Bacteriol., 188, 3280-3289.
Organisms: Lactococcus lactis, Lactococcus lactis MG1361 derivates
Protein: MG1361 derivates [Lactococcus lactis, Lactococcus lactis MG1361 derivates]
Substrates and products: ATP + H2O + L-methionine/out -> ADP + phosphate + L-methionine/in (transported to a lesser extent than branched-chain amino acids) [Lactococcus lactis, Lactococcus lactis MG1361 derivates]; specifically transports branched-chain amino acids [Lactococcus lactis, Lactococcus lactis MG1361 derivates]
Variants: deletion of BcaP results in the loss of most of the branched-chain amino acids uptake acitivity, and predominantely affects genes belonging to the regulons of the transcriptional regulator CodY, which is involved in global nitrogen metabolism, and of CmbR, which is involved in sulfur amino acid metabolism [Lactococcus lactis]
Molecular weight: 49600 Da (predicted) [Lactococcus lactis]
Application: BcaP is required for optimal growth in media containing free amino acids as the sole amino acid source [Lactococcus lactis]
Names used: BcaP [Lactococcus lactis]; branched-chain amino acid permease [Lactococcus lactis]; CTRA [Lactococcus lactis]

Peter, G.J.; Duering, L.; Ahmed, A. Carbon catabolite repression regulates amino acid permeases in Saccharomyces cerevisiae via the TOR signaling pathway (2006), J. Biol. Chem., 281, 5546-5552.
Organisms: Saccharomyces cerevisiae
Protein: strains S288C variant M3750, strain BY4741, strain EY0986, strain Bio101 and strain INVSc1
Substrates and products: ATP + H2O + L-arginine/out -> ADP + phosphate + L-arginine/in; ATP + H2O + L-leucine/out -> ADP + phosphate + L-leucine/in
Activators (+): uptake of leucine 10fold and of arginine 25fold greater in wild-type yeast grown in galactose medium compared with those grown in glucose medium, increase in amino acid transport is due to carbon metabolite repression
Variants: deletion of gap1delta and agp1delta from the wild-type strain does not alter carbon catabolite repression induced increase in L-leucine uptake, deletion of further amino acid permeases reduces the increase in L-leucine uptake 36% in gnp1delta, 62% in bap2delta and 83% in deltabap2-tat1, deletion of TOR1, which regulates cellular response to changes in nitrogen availibility, from the wild-type abolishes the carbon catabolite repression-induced amino acid uptake

Rubio-Texeira, M.; Kaiser, C.A. Amino acids regulate retrieval of the yeast general amino acid permease from the vacuolar targeting pathway (2006), Mol. Biol. Cell, 17, 3031-3050.
Organisms: Saccharomyces cerevisiae
Protein: strains isogenic with S288C
Inhibitors (-): cycling of Gap1p-GFP to the plasma membrane is blocked by high amino acid concentrations
Localisation: multivesicular endosome; plasma membrane (at low amino acid concentrations); vacuole (at high amino acid concentrations, Gap1p-GFP is delivered to the vacuolar interior by the multivesicular endosome pathway in wild-type cells)
Variants: mutants defective in Gap1p polyubiquitination and class E vps mutants show highly increased levels of active Gap1p, but only class E vps mutants can respond normally to high external and internal amino acid concentrations by redirecting Gap1p away from the plasma membrane to the vacuolar targeting pathway, LST4 or LST7 mutations block Gap1p traffic to the plasma membrane
Application: role of ubiquitination appears to be a signal for delivery of Gap1p to the multivesicular endosome, whereas amino acid abundance appears to control the cycling of Gap1p from the multivesicular endosome to the plasma membrane, Gap1p recycling does not depend on other known pathways for recycling proteins from the endosome to Golgi compartments
Names used: Gap1p; general amino acid permease

Risinger, A.L.; Cain, N.E.; Chen, E.J.; Kaiser, C.A. Activity-dependent reversible inactivation of the general amino acid permease (2006), Mol. Biol. Cell, 17, 4411-4419.
Organisms: Saccharomyces cerevisiae
Inhibitors (-): L-arginine (8% cell growth, 25% viability of cells); L-asparagine (35% cell growth, 70% viability of cells); L-citrulline (1% cell growth, 1% viability of cells); L-cysteine (1% cell growth, 1% viability of cells); L-glutamate (2% cell growth, 4% viability of cells); L-glutamine (18% cell growth, 70% viability of cells); L-Glycine (1% cell growth, 1% viability of cells); L-histidine (3% cell growth, 1% viability of cells); L-isoleucine (2% cell growth, 1% viability of cells); L-leucine (34% cell growth, 35% viability of cells); L-lysine (1% cell growth, 1% viability of cells); L-methionine (16% cell growth, 70% viability of cells); L-proline (9% cell growth, 701% viability of cells); L-serine (20% cell growth, 25% viability of cells); L-threonine (1% cell growth, 1% viability of cells); L-tryptophan (4% cell growth, 25% viability of cells); L-tyrosine (20% cell growth, 35% viability of cells); L-valine (13% cell growth, 10% viability of cells); permease activity can be rapidly and reversibly inactivated by the presence of most amino acids, except alanine or phenylalanine, mixtures of amino acids are less toxic than single amino acids, the toxicity appears to be the consequence of uptake of unusually large quantities of a single amino acid
Localisation: plasma membrane
Variants: Gap1p mutants, deficient in transport of a subset of amino acids, show that Gap1p inactivation at the plasma membrane does not depend on the presence of either extracellular or intracellular amino acids, but does require active amino acid transport by Gap1p
Names used: Gap1p; general amino acid permease

Struck, C.; Mueller, E.; Martin, H.; Lohaus, G. The Uromyces fabae UfAAT3 gene encodes a general amino acid permease that prefers uptake of in planta scarce amino acids (2004), Mol. Plant Pathol., 5, 183-189.
Organisms: Uromyces viciae-fabae
Substrates and products: ATP + H2O + L-alanine/out -> ADP + phosphate + L-alanine/in; ATP + H2O + L-asparagine/out -> ADP + phosphate + L-asparagine; ATP + H2O + L-cysteine/out -> ADP + phosphate + L-cysteine/in; ATP + H2O + L-glutamate/out -> ADP + phosphate + L-glutamate/in; ATP + H2O + L-glutamine/out -> ADP + phosphate + L-glutamine/in; ATP + H2O + L-leucine/out -> ADP + phosphate + L-leucine/in; ATP + H2O + L-methionine/out -> ADP + phosphate + L-methionine/in
Source tissue: haustorium (up-regulation very early during rust development); leaf (up-regulation very early during rust development)
Cloning: UfAAT3 expression in Xenopus oocytes
Application: UfAAT3 encodes a protein with a high degree of sequence similarity to fungal amino acid permeases

Gao, M.; Kaiser, C.A. A conserved GTPase-containing complex is required for intracellular sorting of the general amino-acid permease in yeast (2006), Nat. Cell Biol., 8, 657-667.
Organisms: Saccharomyces cerevisiae
Protein: strains isogenic to S288C
Localisation: cytoplasm; endosome; plasma membrane
Application: identification of a GTPase-containing complex for Gap1p sorting in the endosomes, which has a key role in trafficking Gap1p out of the late endosome and may serve as coat proteins in this process, the complex contains the GTPases Gtr1p and Gtr2p, delivery of Gap1p to the plasma membrane depends on specific nucleotide-bound states of the GTPases, Gtr2p interacts with the C-terminal cytosolic domain of Gap1p, a tyrosine-containing motif in this domain is necessary both to bind Gtr2p and to direct sorting of Gap1p to the plasma membrane
Names used: Gap1p; general amino acid permease

Rolletschek, H.; Hosein, F.; Miranda, M.; Heim, U.; Goetz, K.; Schlereth, A.; Borisjuk, L.; Saalbach, I.; Wobus, U.; Weber, H. Ectopic expression of an amino acid transporter (VfAAP1) in seeds of Vicia narbonensis and pea increases storage proteins (2005), Plant Physiol., 137, 1236-1249.
Organisms: Vicia faba
Cloning: expression in Pisum sativum and Vicia narbonensis seeds under control of the legumin B4 promoter
Application: VfAAP1 expression increases seed sink strength for nitrogen, improves plant nitrogen status, and leads to higher seed protein
Names used: VfAAP1

Alonso, M.; Burgos, H.I.; Pannunzio, V.; Hughes, A.M.; Mattoon, J.R.; Stella, C.A. Brefeldin A decreases the activity of the general amino acid permease (GAP1) and the more specific systems for L-leucine uptake in Saccharomyces cerevisiae (2006), Cell. Mol. Biol. Lett., 11, 256-263.
Organisms: Saccharomyces cerevisiae
Protein: wild type strain MMY2 and gap1-knockout mutant
Natural substrates and products: ATP + H2O + amino acid/out -> ADP + phosphate + amino acid/in (amino acid uptake, catalyzes the transport of all the D- and L-isomers of the amino acids normally found in proteins)
Substrates and products: ATP + H2O + L-citrulline/out -> ADP + phosphate + L-citrulline/in; ATP + H2O + L-Leu/out -> ADP + phosphate + L-Leu/in
Inhibitors (-): brefeldin A decreases uptake of L-Leu, substance probably acts via direct or indirect modification of the transporting protein, which affects the kinetic parameters
Names used: GAP1; gap1 gene product; general amino acid permease (catalyzes the transport of all the D- and L-isomers of the amino acids normally found in proteins); displays also EC 3.6.3.21 /nonpolar-amino-acid-transporting ATPase activity

Pernil, R.; Picossi, S.; Mariscal, V.; Herrero, A.; Flores, E. ABC-type amino acid uptake transporters Bgt and N-II of Anabaena sp. strain PCC 7120 share an ATPase subunit and are expressed in vegetative cells and heterocysts (2008), Mol. Microbiol., 67, 1067-1080.
Organisms: Anabaena sp.
Protein: strain PCC 7120 and different bgtA, bgtB, natF, natG, and natH knockout mutants
Natural substrates and products: ATP + H2O + amino acid/out -> ADP + phosphate + amino acid/in (acidic and neutral polar amino acid uptake, essential for diazotropic physiology of the bacterium, transports Asp, Glu, Asn, Gln, Met, Thr, Ala, Ser, Gly, and His); ATP + H2O + amino acid/out -> ADP + phosphate + amino acid/in (essential for basic amino acid uptake, transports Lys, Arg, Orn, His, and Gln); ATP + H2O + L-Arg/out -> ADP + phosphate + L-Arg/in; ATP + H2O + L-Asp/out -> ADP + phosphate + L-Asp/in; ATP + H2O + L-Gln/out -> ADP + phosphate + L-Gln/in; ATP + H2O + L-Glu/out -> ADP + phosphate + L-Glu/in; ATP + H2O + L-Lys/out -> ADP + phosphate + L-Lys/in
Localisation: membrane
Source tissue: heterocyst; vegetative cell
Subunits: ABC-type amino acid uptake transporter, composed of the ATPase subunit BgtA and a composite protein bearing periplasmic substrate-binding and transmembrane domains BgtB; ABC-type amino acid uptake transporter, composed of the ATPase subunit BgtA and the NatF, NatG, and NatH proteins

Schmidt, R.; Stransky, H.; Koch, W. The amino acid permease AAP8 is important for early seed development in Arabidopsis thaliana (2007), Planta, 226, 805-813.
Organisms: Arabidopsis thaliana
Protein: (L.) Heynh. plants (ecotype Col-0) and AAP8 deficiency mutant, deficiency mutant shows strongly affected seed development with reduced intracellular Asp and Glu and increased Pro content
Natural substrates and products: ATP + H2O + acidic amino acid/out -> ADP + phosphate + acidic amino acid/in (crucial role for the uptake of amino acids into the endosperm and supplying the developing embryo with amino acids during early embryogenesis); ATP + H2O + L-Asp/out -> ADP + phosphate + L-Asp/in; ATP + H2O + L-Glu/out -> ADP + phosphate + L-Glu/in
Source tissue: seed (very specific during early seed development 2-5 days after fertilization in young seeds, expressed in the veins of the mature siliques at later stages of development, not expressed in mature seeds)
Names used: AAP8; amino acid permease 8